MULTIPLE WAYS TO DIE: DELINEATION OF THE UNFOLDED PROTEIN RESPONSE AND APOPTOSIS INDUCED BY SURFACTANT PROTEIN C BRICHOS MUTANTS
MULTIPLE WAYS TO DIE: DELINEATION OF THE UNFOLDED PROTEIN RESPONSE AND APOPTOSIS INDUCED BY SURFACTANT PROTEIN C BRICHOS MUTANTS. Jean Ann Maguire, et al. Int J Biochem Cell Biol. ;44(1):101-112. PMC3243113, F10

The presence of mutant SP-C protein in the ER induces the dissociation of BiP from three proximal sensors, IRE1, ATF6, and PERK to initiate transcription factor cascades for chaperone induction or translation attrenuation. If uncorrected, SP-C misfolding sustains both a long-term UPR (= “ER stress”) and an accumulation of SP-C aggregates which induces an ER-dependent apoptotic cascade. The linking pathways include the participation of the IRE1 sensor, which can independently trigger caspase 4 activation or ASK-1 / JNK upregulation. Previously published data () also implicates mitochondrial release of cytochrome c (CytC) as a third pathway (----→) which is resistant to caspase4 and JNK inhibition. Apoptotic upregulation by BRICHOS SP-C mutants occurs independently of CHOP activation (“X”), a transcription factor known to induce apoptosis in some other systems.

Possible Homo sapiens genes, matched automatically to the figure's text: ATF6, TRAF2, ATF4
